traumatin and (Z)-3-hexen-1-yl acetate biosynthesis

Organisms with evidence: Arabidopsis thaliana
Source: PlantCyc 17.0

Reactions in order:
1. dioxygen + α-linolenate => 13(S)-HpOTre (EC 1.13.11.12; RXN-1321)
   enzyme: linolenate 13S-lipoxygenase [Oryza sativa], encoded by RLL2; evidence: PMID 7508918. Note: This rice lipoxygenase introduced molecular oxygen exclusively at the C-13 position of linoleate and linolenate. Its gene expression in leaf was induced by the incompatible race of the rice blast fungus Magnaporthe grisea.
   enzyme: linolenate 13S-lipoxygenase [Arabidopsis thaliana], encoded by LOX2 (AT3G45140), LOX6 (AT1G67560); located in chloroplast; evidence: PMID 18949503, 17369372, 7567995. Note: The Arabidopsis genome has six predicted lipoxygenases. In vitro enzyme assay indicated that AtLOX-1 and AtLOX-5 are 9S-lipoxygenases which oxygenated both linoleate and linolenate with similar activities, whereas AtLOX-2, AtLOX-3, AtLOX-4 and AtLOX-6 are 13S-lipoxygenases with preferred activities towards linolenate. Gene expression analysis suggested a role in lateral root development for AtLOX-1 and ATLOX-5. The absence of wound-induced jasmonic acid accumulation in LOX2 antisense plants indicated LOX2 is required for jasmonic acid synthesis.
   enzyme: linolenate lipoxygenase [Zea mays], encoded by Zm00001d003533
   enzyme: linolenate 13-lipoxygenase [Solanum tuberosum], encoded by LOX3; evidence: PMID 8702864. Note: Three lipoxygenases have been characterized in potato. LOX1 is mainly expressed in roots and tuber, preferentially uses linoleate as substrate, and has a 9-LOX specific activity. LOX2 and LOX3, are mainly expressed in leaves, preferentially use linolenate as substrate, and have 13-LOX specific activities. Gene expression of both LOX2 and LOX3 were markedly increased upon wounding.
   enzyme: linolenate 13-lipoxygenase [Solanum tuberosum], encoded by LOX2; evidence: PMID 8702864. Note: Three major lipoxygenases have been characterized in potato. LOX1 is mainly expressed in roots and tuber, preferentially uses linoleate as substrate, and has a 9-LOX specific activity. LOX2 and LOX3, are mainly expressed in leaves, preferentially use linolenate as substrate, and have 13-LOX specific activities. Gene expression of both LOX2 and LOX3 were markedly increased upon wounding.
   enzyme: linolenate 13S-lipoxygenase [Arabidopsis thaliana], encoded by LOX3 (AT1G17420), LOX4 (AT1G72520); evidence: PMID 18949503, 17369372, 7567995. Note: The Arabidopsis genome has six predicted lipoxygenases. In vitro enzyme assay indicated that AtLOX-1 and AtLOX-5 are 9S-lipoxygenases which oxygenated both linoleate and linolenate with similar activities, whereas AtLOX-2, AtLOX-3, AtLOX-4 and AtLOX-6 are 13S-lipoxygenases with preferred activities towards linolenate. Gene expression analysis suggested a role in lateral root development for AtLOX-1 and ATLOX-5. The absence of wound-induced jasmonic acid accumulation in LOX2 antisense plants indicated LOX2 is required for jasmonic acid synthesis.
   enzyme: linoleate 13S-lipoxygenase [Zea mays], encoded by Zm00001d053675; located in plastid stroma
2. 13(S)-HpOTre => (9Z)-traumatin + (3Z)-hexenal (EC 4.2.1, 4.2.1; RXN-1345)
   enzyme: hydroperoxide lyase [Arabidopsis thaliana], gene not recorded; located in chloroplast; evidence: PMID 9701595. Note: The HPL1 protein has a chloroplast transit signal. Expression of HPL1 in E.coli demonstrated its enzyme activity. HPL1 utilizes both 13-hydroperoxylinolenate and 13-hydroperoxylinoleate as substrates, but its enzyme activity is 10-fold higher with 13-hydroperoxylinolenate.
3. linoleate + dioxygen => (13S)-HPODE (EC 1.13.11.12; LIPOXYGENASE-RXN)
   enzyme: linoleate 13S-lipoxygenase [Oryza sativa], encoded by RLL2; evidence: PMID 7508918. Note: This rice lipoxygenase introduced molecular oxygen exclusively at the C-13 position of linoleate and linolenate. Its gene expression in leaf was induced by the incompatible race of the rice blast fungus Magnaporthe grisea.
   enzyme: linoleate 13S-lipoxygenase [Arabidopsis thaliana], encoded by LOX2 (AT3G45140), LOX6 (AT1G67560); located in chloroplast; evidence: PMID 18949503, 17369372, 7567995. Note: The Arabidopsis genome has six predicted lipoxygenases. In vitro enzyme assay indicated that AtLOX-1 and AtLOX-5 are 9S-lipoxygenases which oxygenated both linoleate and linolenate with similar activities, whereas AtLOX-2, AtLOX-3, AtLOX-4 and AtLOX-6 are 13S-lipoxygenases with preferred activities towards linolenate. Gene expression analysis suggested a role in lateral root development for AtLOX-1 and ATLOX-5. The absence of wound-induced jasmonic acid accumulation in LOX2 antisense plants indicated LOX2 is required for jasmonic acid synthesis.
   enzyme: 13-lipoxygenase [Allium sativum], gene not recorded; evidence: PMID 8690066. Note: No additional enzyme information is available from the literature.
   enzyme: linoleate 13S-lipoxygenase [Solanum tuberosum], encoded by lox1:St:2. Note: A novel potato tuber lipoxygenase (LOX) has been recently characterized. Unlike any other potato LOX, it has dual positional specificity and produces equal molar amounts of 9- and 13-hydroperoxides with linoleate. The 13/9-LOX has a dramatic preference for substrate linoleate over linolenate. Its activity towards linolenate is only 15% of that to linoleate. This 13/9-lipoxygenase represents only a minor isoform in tubers.
   enzyme: 13-S-lipoxygenase [Zea mays], encoded by lox10
   enzyme: linoleate 13-lipoxygenase [Solanum tuberosum], encoded by LOX3; evidence: PMID 8702864. Note: Three lipoxygenases have been characterized in potato. LOX1 is mainly expressed in roots and tuber, preferentially uses linoleate as substrate, and has a 9-LOX specific activity. LOX2 and LOX3, are mainly expressed in leaves, preferentially use linolenate as substrate, and have 13-LOX specific activities. Gene expression of both LOX2 and LOX3 were markedly increased upon wounding.
   enzyme: linoleate 13-lipoxygenase [Solanum tuberosum], encoded by LOX2; evidence: PMID 8702864. Note: Three major lipoxygenases have been characterized in potato. LOX1 is mainly expressed in roots and tuber, preferentially uses linoleate as substrate, and has a 9-LOX specific activity. LOX2 and LOX3, are mainly expressed in leaves, preferentially use linolenate as substrate, and have 13-LOX specific activities. Gene expression of both LOX2 and LOX3 were markedly increased upon wounding.
   enzyme: linoleate 13S-lipoxygenase [Arabidopsis thaliana], encoded by LOX3 (AT1G17420); evidence: PMID 18949503, 17369372, 7567995. Note: The Arabidopsis genome has six predicted lipoxygenases. In vitro enzyme assay indicated that AtLOX-1 and AtLOX-5 are 9S-lipoxygenases which oxygenated both linoleate and linolenate with similar activities, whereas AtLOX-2, AtLOX-3, AtLOX-4 and AtLOX-6 are 13S-lipoxygenases with preferred activities towards linolenate. Gene expression analysis suggested a role in lateral root development for AtLOX-1 and ATLOX-5. The absence of wound-induced jasmonic acid accumulation in LOX2 antisense plants indicated LOX2 is required for jasmonic acid synthesis.
   enzyme: linoleate 13S-lipoxygenase [Zea mays], encoded by Zm00001d053675; located in plastid stroma
   enzyme: lonoleate 13S-lipoxygenase [Arabidopsis thaliana], encoded by LOX4 (AT1G72520); evidence: PMID 18949503, 17369372, 7567995. Note: The Arabidopsis genome has six predicted lipoxygenases. In vitro enzyme assay indicated that AtLOX-1 and AtLOX-5 are 9S-lipoxygenases which oxygenated both linoleate and linolenate with similar activities, whereas AtLOX-2, AtLOX-3, AtLOX-4 and AtLOX-6 are 13S-lipoxygenases with preferred activities towards linolenate. Gene expression analysis suggested a role in lateral root development for AtLOX-1 and ATLOX-5. The absence of wound-induced jasmonic acid accumulation in LOX2 antisense plants indicated LOX2 is required for jasmonic acid synthesis.
4. (13S)-HPODE => (9Z)-traumatin + 1-hexanal (EC 4.2.1, 4.2.1; HYDROHEX-RXN)
   enzyme: hydroperoxide lyase [Arabidopsis thaliana], gene not recorded; located in chloroplast; evidence: PMID 9701595. Note: The HPL1 protein has a chloroplast transit signal. Expression of HPL1 in E.coli demonstrated its enzyme activity. HPL1 utilizes both 13-hydroperoxylinolenate and 13-hydroperoxylinoleate as substrates, but its enzyme activity is 10-fold higher with 13-hydroperoxylinolenate.
5. (9Z)-traumatin => traumatin (RXN-1349)
   no enzyme is linked to this step in the database
   follows step 2
6. traumatin + dioxygen => traumatate + H+ (RXN-23336; spontaneous)
7. dioxygen + (9Z)-traumatin => 9-hydroperoxytraumatin (EC 1.13.11.12; RXN-23334)
   no enzyme is linked to this step in the database
   follows step 2, 4
8. 9-hydroperoxytraumatin + (9Z)-traumatin => 9-hydroxy traumatin + 9,10-epoxy-12-oxododecanoate (EC 1.11.2.3; RXN-23335)
   no enzyme is linked to this step in the database
9. (3Z)-hexenal => (E)-2-hexenal (RXN-1346; spontaneous)
10. (E)-2-hexenal + NADPH + H+ <=> (E)-2-hexenol + NADP+ (EC 1.1.1.2; RXN-12299)
   enzyme: trans-2-hexenal reductase [Arabidopsis thaliana], encoded by AT1G54870; evidence: PMID 21169366. Note: ChlADR is an aldehyde reductase (ADR) that catalyzes the reduction of the carbonyl groups on saturated and alpha,beta-unsaturated aldehydes with 5 or more carbons in vitro. It is a member of the short-chain dehydrogenase/reductase (SDR) family of proteins. The N-terminal region of this protein directs GFP to the chloroplast where where ChlADR likely helps to maintain the photosynthetic process by detoxifying reactive carbonyls formed during lipid peroxidation. Interestingly, in vitro this protein is also able to reduce cis-3-hexenal, a major plant volatile compound that contributes to green leaf odor, as well as methylglyoxal, an α-dicarbonyl compound that is produced during glycolysis, fatty acid metabolism, and protein metabolism. A second chloroplastic ADR as well as two cytosolic ADRs (SDR2 and SDR1) in Arabidopsis thaliana col with similar enzymatic activity have also been characterized.
   enzyme: trans-2-hexenal reducatase [Arabidopsis thaliana], encoded by ChlADR (AT3G04000); evidence: PMID 21169366. Note: ChlADR is an aldehyde reductase (ADR) that catalyzes the reduction of the carbonyl groups on saturated and alpha,beta-unsaturated aldehydes with 5 or more carbons in vitro. It is a member of the short-chain dehydrogenase/reductase (SDR) family of proteins. The N-terminal region of this protein directs GFP to the chloroplast where where ChlADR likely helps to maintain the photosynthetic process by detoxifying reactive carbonyls formed during lipid peroxidation. Interestingly, in vitro this protein is also able to reduce (3Z)-hexenal, a major plant volatile compound that contributes to green leaf odor, as well as methylglyoxal, an α-dicarbonyl compound that is produced during glycolysis, fatty acid metabolism, and protein metabolism. A second chloroplastic ADR as well as two cytosolic ADRs (SDR2 and SDR1) in Arabidopsis thaliana with similar enzymatic activity have also been characterized.
   enzyme: trans-hexenal reductase [Arabidopsis thaliana], encoded by SDR1 (AT3G61220); located in cytosol; evidence: PMID 18599651, 21169366. Note: CytADR/SDR1 is an aldehyde reductase (ADR) that catalyzes the reduction of the carbonyl groups on saturated and alpha,beta-unsaturated aldehydes with 5 or more carbons in vitro. It also shows some in vitro reductase activity against menthone and dehydrogenase activity with neomenthol, however, these compounds are not likely to represent physiological substrates because they may not occur naturally in Arabidopsis thaliana. CytADR is a member of the short-chain dehydrogenase/reductase (SDR) family of proteins. When expressed in E.coli, this enzyme can be purified as a monomer. GFP-tagged CytADR appears to localize to the cytoplasm where it likely helps to detoxify reactive carbonyls. The enzyme might also play a role in various plant defense responses based on the aberrant phenotypes of sdr1 mutant plants. Two chloroplastic ADRs, AT1G54870 and ChlADR, as well as a second putative cytosolic ADR in Arabidopsis thaliana with similar enzymatic activity have also been characterized.
   enzyme: trans-2-hexenal reductase [Arabidopsis thaliana], encoded by SDR2 (AT2G24190); evidence: PMID 21169366. Note: CytADR is an aldehyde reductase (ADR) that catalyzes the reduction of the carbonyl groups on saturated and alpha,beta-unsaturated aldehydes with 5 or more carbons in vitro. It is a member of the short-chain dehydrogenase/reductase (SDR) family of proteins. It is believed that this enzyme localizes to the cytosol like the closely-related ADR protein where they likely help to detoxify reactive carbonyls. Interestingly, in vitro this protein is also able to reduce methylglyoxal, an α-dicarbonyl compound that may be produced during glycolysis, fatty acid metabolism, and protein metabolism. Two chloroplastic (AT1G54870 and ChlADR) as well as a second cytosolic ADR in Arabidopsis thaliana with similar enzymatic activity have also been characterized.
   enzyme: trans-2-hexenal reductase [Arabidopsis thaliana], encoded by AKR4C9 (AT2G37770); located in chloroplast; evidence: PMID 19616008, 21169366. Note: ChlAKR / AKR4C9 is an NADPH-dependent aldo-keto reductase that can act on a wide range of substrates in vitro, including sugars, steroids, and aromatic and aliphatic aldehydes. The enzyme could act both to reduce and oxidize compounds. For example, it reduced several carbonyls (C3, C17. C20) and oxidized hydroxyl group (C17) on ketosteroids. When tested against saturated and unsaturated aldehydes and ketones in a separate study, it only showed activity with aldehydes. Some representative reactions catalyzed by this enzyme in vitro are shown, but, many other substrates have not been depicted. GFP-tagged AKR localizes to the chloroplast where where this enzyme likely helps to maintain the photosynthetic process by detoxifying reactive carbonyls formed during lipid peroxidation. It may cooperate with other enzymes in that organelle, including AOR and the ChlADRs, such as AT1G54870, which share some over-lapping substrates. In general, AKR might have higher efficiency for reducing the aldehyde group of most substrates compared to the ChlADRs. Interestingly, in vitro this protein is also able to reduce methylglyoxal, an α-dicarbonyl compound that may be produced during glycolysis, fatty acid metabolism, and protein metabolism. Transcript levels for this enzyme rise in response to a number of stresses, including osmotic and oxidative stress. To date, the precise enzymatic reaction, or suite of reactions, catalyzed by AKR4C9 in planta have not been determined, but, there is evidence that this enzyme plays a detoxifying role in periods of stress.
11. (3Z)-hexenal + NADH + H+ => (3Z)-hex-3-en-1-ol + NAD+ (RXN-1347)
   no enzyme is linked to this step in the database
12. acetyl-CoA + (3Z)-hex-3-en-1-ol => (3Z)-hex-3-en-1-yl acetate + coenzyme A (EC 2.3.1.195; RXN-11852)
   enzyme: (Z)-3-hexen-1-ol acetyltransferase [Arabidopsis thaliana], encoded by AT3G03480; evidence: PMID 12226525, 17163881. Note: Acetyl CoA:(Z)-3-hexen-1-ol acetyltransferase (CHAT) of Arabidopsis thaliana catalyzes the production of (3Z)-hex-3-en-1-yl acetate from (3Z)-hex-3-en-1-ol and acetyl-CoA. The AT3G03480 gene of Arabidopsis thaliana was down-regulated by using an RNAi construct consisting of the last 452 nucleotides of the open reading frame. Reduced transcription correlated with reduced production of (3Z)-hex-3-en-1-yl acetate. Furthermore, mutants that were obtained by tDNA insertion into the gene produced no (3Z)-hex-3-en-1-yl acetate at all. Partially purified protein behaved as a monomer with a size of 49 kDa. The AT3G03480 gene was cloned and expressed in E. coli with a His tag and the recombinant protein was purified. The enzyme was assayed with various substrate, and was shown to prefer primary, medium-chain-length, aliphatic alcohols. It had a very low activity with alcohols of more than 10 carbon atoms in length.

Genes (15): RLL2, LOX2, Zm00001d003533, LOX3, Zm00001d053675, LOX4, LOX6, lox1:St:2, lox10, AT1G54870, ChlADR, SDR1, SDR2, AKR4C9, AT3G03480

Identifier: PWY-5410
Pathway class: Fatty Acid Derivative Biosynthesis
Part of: superpathway of lipoxygenase
Expected taxonomic range: Embryophyta
References: PMID 16660762, 1221977, 11828481, 7567995, 9701595

Summary:
Lipoxygenases (LOX) are ubiquitous enzymes in eukaryotes. Depending on the positional specificities, they are further classified as 9-LOX and 13-LOX, converting poly unsaturated fatty acids to 9-hydroperoxides and 13-hydroperoxides, respectively. In plants, most reported LOXs are 13-LOXs, which is important in the biosynthesis of the plant hormone jasmonic acid (jasmonic acid biosynthesis). The hydroperoxide intermediates can be converted to aldehydes and oxoacids by hydroperoxide lyases (HPL). HPLs are divided into two groups, 9-HPL and 13-HPL, depending on their substrate preferences, either being 9-hydroperoxides, or 13-hydroperoxides. 13-HPL activity has been detected in many plants. It leads to the biosynthesis of the regulatory molecule traumatin (12-oxo-trans-10-dodecenoate). In addition, the aldehydes and alcohols produced by 13-HPL give the flavors and tastes to plants, such as the cucumber odor.
